Curated chemical-gene interactions, Comparative Toxicogenomics Database
Organism: Danio rerio

The compound results in increased expression of mRNA:
- hsp70.3, hsp70l, slc16a9a, slc20a1b, slc2a5, slc43a1a (PMID 17961207)
- cyp1a, tnni2b.1 (PMID 28391457)
- ptch2 (PMID 30578594)

The compound results in decreased expression of mRNA:
- gli1, gli2a, shha, shhb (PMID 30578594)
- fkbp5, mat1a (PMID 28391457)
- itgb1b.2 (PMID 26178833)

The compound results in decreased activity of protein:
- cyp1a (PMID 28982082)

The compound results in increased expression of protein:
- ptch2 (PMID 30578594)

The compound results in decreased expression of protein:
- shha (PMID 30578594)

Interactions in context:
- the compound inhibits the reaction [beta-Naphthoflavone results in increased activity of CYP1A protein] (PMID 28982082)

Compound: Chlorodiphenyl (54% Chlorine) (MeSH D020111)
